EC 4.2.3.84: 10-epi-gamma-eudesmol synthase (BRENDA)
Reaction: (2E,6E)-farnesyl diphosphate + H2O = 10-epi-gamma-eudesmol + diphosphate
Class: Lyases > Carbon-oxygen lyases > Acting on phosphates
Synonyms: ZSS2
MetaCyc pathways: eudesmol biosynthesis

Protein:
- ZSS2 (B1B1U4) (var. Smith); Zingiber zerumbet [Yu 2008]

Substrates and products:
- (2E,6E)-farnesyl diphosphate + H2O -> 10-epi-gamma-eudesmol + diphosphate (product: products are 62.6% beta-eudesmol, 16.8% 10-epi-gamma-eudesmol, 10% alpha-eudesmol, and 5.6% aristolene); Zingiber zerumbet, Zingiber zerumbet Smith [Yu 2008]

Source tissue:
- no expression in leaf; Zingiber zerumbet [Yu 2008]
- rhizome (strong expression, transcript levels increase rapidly in summer, peak in early August and decline significantly in fall and winter); Zingiber zerumbet [Yu 2008]
- stem (poor expression); Zingiber zerumbet [Yu 2008]

Variants:
- introduction of a gene cluster encoding six enzymes of the mevalonate pathway into Escherichia coli and coexpression with ZSS2. When supplemented with mevalonate, the engineered Escherichia coli produces a similar sesquiterpene profile to that produced in the in vitro enzyme assay, and the yield of beta-eudesmol reaches 100 mg/l; Zingiber zerumbet [Yu 2008]

Cloning:
- expression in Escherichia coli; Zingiber zerumbet [Yu 2008]

Application:
- synthesis (introduction of a gene cluster encoding six enzymes of the mevalonate pathway into Escherichia coli and coexpression with ZSS2. When supplemented with mevalonate, the engineered Escherichia coli produces a similar sesquiterpene profile to that produced in the in vitro enzyme assay, and the yield of beta-eudesmol reaches 100 mg/l); Zingiber zerumbet [Yu 2008]

Names used:
- ZSS2; Zingiber zerumbet [Yu 2008]

References:
[Yu 2008] Yu, F.; Harada, H.; Yamasaki, K.; Okamoto, S.; Hirase, S.; Tanaka, Y.; Misawa, N.; Utsumi, R. Isolation and functional characterization of a beta-eudesmol synthase, a new sesquiterpene synthase from Zingiber zerumbet Smith (2008), FEBS Lett., 582, 565-572.